# CHRM5
Organism: Homo sapiens
Protein name: Muscarinic acetylcholine receptor M5

Ligands in cell-cell communication lists:
CHAT (Choline O-acetyltransferase): listed by HPMR (via LIANA), OmniPath ligrecextra, Pavlicev 2017
Acetylcholine: listed by MEBOCOST, MetaLinksDB; metabolite receptor; metabolite activation; metabolite binding; score 987
AGT (Angiotensinogen): listed by NicheNet v1; predicted
AVP (Vasopressin-neurophysin 2-copeptin): listed by NicheNet v1; predicted
Acetylcholine (made or released through CHAT): listed by CellPhoneDB v5; Signaling by Acetylcholine; ligand-receptor
Acetylcholine (made or released through SLC10A4+CHAT): listed by CellPhoneDB v5; Signaling by Choline acetyltransferase; ligand-receptor
Acetylcholine (made or released through SLC18A3+CHAT): listed by CellPhoneDB v5; Signaling by Choline acetyltransferase; ligand-receptor
Acetylcholine (made or released through SLC5A7+CHAT): listed by CellPhoneDB v5; Signaling by Choline acetyltransferase; ligand-receptor
Ach (made or released through CHAT+SLC18A3): listed by NeuronChatDB; Neurotransmitter
Amitriptyline: listed by MetaLinksDB; metabolite binding; score 970; metabolite inhibition
Amoxapine: listed by MetaLinksDB; metabolite binding; score 304
Arecoline: listed by MetaLinksDB; metabolite binding; score 956; metabolite activation
CCK (Cholecystokinin): listed by NicheNet v1; predicted
CHAT+SLC10A4: listed by OmniPath ligrecextra; PMID 25176177, 33674322
CHAT+SLC18A3: listed by OmniPath ligrecextra; PMID 25176177, 33674322
CHAT+SLC5A7: listed by OmniPath ligrecextra; PMID 25176177, 33674322
Chlorpromazine: listed by MetaLinksDB; metabolite binding; score 942
Desipramine: listed by MetaLinksDB; metabolite binding; score 940; metabolite inhibition
Doxepin: listed by MetaLinksDB; metabolite binding; score 800; metabolite inhibition
EDN1 (Endothelin-1): listed by NicheNet v1; predicted
EDN2 (Endothelin-2): listed by NicheNet v1; predicted
EDN3 (Endothelin-3): listed by NicheNet v1; predicted
F2 (Prothrombin): listed by NicheNet v1; predicted
GAST (Gastrin): listed by NicheNet v1; predicted
GCG (Pro-glucagon): listed by NicheNet v1; predicted
GHRL (Appetite-regulating hormone): listed by NicheNet v1; predicted
GNRH1 (Progonadoliberin-1): listed by NicheNet v1; predicted
GRP (Gastrin-releasing peptide): listed by NicheNet v1; predicted
HCRT (Hypocretin neuropeptide precursor): listed by NicheNet v1; predicted
Hypoxanthine: listed by MetaLinksDB; metabolite binding; score 746
Maprotiline: listed by MetaLinksDB; metabolite binding; score 886; metabolite inhibition
NMB (Neuromedin-B): listed by NicheNet v1; predicted
NPFF (Pro-FMRFamide-related neuropeptide FF): listed by NicheNet v1; predicted
NTS (Neurotensin/neuromedin N): listed by NicheNet v1; predicted
Nortriptyline: listed by MetaLinksDB; metabolite binding; score 959; metabolite inhibition
OXT (Oxytocin-neurophysin 1 proprotein): listed by NicheNet v1; predicted
Orphenadrine: listed by MetaLinksDB; metabolite binding; score 791; metabolite inhibition
Oxymetazoline: listed by MetaLinksDB; metabolite binding; score 209
PMCH (Pro-MCH): listed by NicheNet v1; predicted
PROK1 (Prokineticin-1): listed by NicheNet v1; predicted
QRFP (Orexigenic neuropeptide QRFP): listed by NicheNet v1; predicted
SAA1 (Serum amyloid A-1 protein): listed by NicheNet v1; predicted
SLC10A4+SLC10A4+CHAT: listed by CellChatDB v2; Ach signalling; non-protein signaling; PMID 33674322, 25176177
SLC18A3+CHAT: listed by CellChatDB v2; Ach signalling; non-protein signaling; PMID 33674322, 25176177
SLC5A7+CHAT: listed by CellChatDB v2; Ach signalling; non-protein signaling; PMID 33674322, 25176177
TRH (Pro-thyrotropin-releasing hormone): listed by NicheNet v1; predicted
UTS2 (Urotensin-2): listed by NicheNet v1; predicted
UTS2B (Urotensin-2B): listed by NicheNet v1; predicted
XCL1 (Lymphotactin): listed by NicheNet v1; predicted
XCL2 (Cytokine SCM-1 beta): listed by NicheNet v1; predicted